HMGB2: pathway-derived functional interactions
Reactome functional interaction network. Organism: Homo sapiens.

HMGB2 acts on [activation, same complex, shared input] DFFB.
HMGB2 acts on [activation, same complex] H1-0.
HMGB2 is acted on by [activation] GZMA.
HMGB2 is acted on by [expression control] E2F4, NFYA, NFYB, POU5F1, TAF1.
HMGB2 is functionally linked, without direction, to [same complex] ANP32A, APE1, H1-10, H1-8, NME2.